AGRN signalling
Organism: Mus musculus
Source: CellChatDB v2

Ligand -> receptor pairs (+ joins subunits):
Agrn -> Dag1 (ecm-receptor; KEGG: mmu04512)

Ligand-side genes: Agrn (Agrin)
Receptor genes: Dag1 (Dystroglycan 1)